D-ribose degradation in Staphylococcus aureus (strain Mu50 / ATCC 700699)

Class: Carbohydrate metabolism

Sub-pathway: D-ribose 5-phosphate from beta-D-ribopyranose
Step 1 of 2: D-ribose pyranase, gene rbsD (SAV0269), UniProt Q99WV6, EC 5.4.99.62
  beta-D-ribopyranose = beta-D-ribofuranose [RHEA:25432]
  Location: Cytoplasm
  Function: Catalyzes the interconversion of beta-pyran and beta-furan forms of D-ribose.
  Evidence for the pathway: by sequence model
